RHEA:56088: a globoside MSGG + CMP-N-acetyl-beta-neuraminate = a globoside DSGG + CMP + H(+)

Participants:
- a globoside MSGG [Monosialyl-Gb5(1−)]: CHEBI:140623; formula C47H76N3O36R2, charge -1; SMILES [1*][C@@H](O)[C@H](CO[C@@H]1O[C@H](CO)[C@@H](O[C@@H]2O[C@H](CO)[C@H](O[C@H]3O[C@H](CO)[C@H](O)[C@H](O[C@@H]4O[C@H](CO)[C@H](O)[C@H](O[C@@H]5O[C@H](CO)[C@H](O)[C@H](O[C@]6(C(=O)[O-])C[C@H](O)[C@@H](NC(C)=O)[C@H]([C@H](O)[C@H](O)CO)O6)[C@H]5O)[C@H]4NC(C)=O)[C@H]3O)[C@H](O)[C@H]2O)[C@H](O)[C@H]1O)NC([2*])=O
- CMP-N-acetyl-beta-neuraminate [CMP-N-acetyl-β-neuraminate(2−)]: CHEBI:57812; formula C20H29N4O16P, charge -2; SMILES CC(=O)N[C@H]1[C@H]([C@H](O)[C@H](O)CO)O[C@](OP(=O)([O-])OC[C@H]2O[C@@H](n3ccc(N)nc3=O)[C@H](O)[C@@H]2O)(C(=O)[O-])C[C@@H]1O
- a globoside DSGG [disialosyl Gb5(2−)]: CHEBI:140624; formula C58H92N4O44R2, charge -2; SMILES [1*]C(=O)N[C@@H](CO[C@@H]1O[C@H](CO)[C@@H](O[C@@H]2O[C@H](CO)[C@H](O[C@H]3O[C@H](CO)[C@H](O)[C@H](O[C@@H]4O[C@H](CO[C@]5(C(=O)[O-])C[C@H](O)[C@@H](NC(C)=O)[C@H]([C@H](O)[C@H](O)CO)O5)[C@H](O)[C@H](O[C@@H]5O[C@H](CO)[C@H](O)[C@H](O[C@]6(C(=O)[O-])C[C@H](O)[C@@H](NC(C)=O)[C@H]([C@H](O)[C@H](O)CO)O6)[C@H]5O)[C@H]4NC(C)=O)[C@H]3O)[C@H](O)[C@H]2O)[C@H](O)[C@H]1O)[C@@H]([2*])O
- CMP [cytidine 5'-monophosphate(2−)]: CHEBI:60377; formula C9H12N3O8P, charge -2; SMILES Nc1ccn([C@@H]2O[C@H](COP(=O)([O-])[O-])[C@@H](O)[C@H]2O)c(=O)n1
- H(+) [hydron]: CHEBI:15378; formula H, charge 1; SMILES [H+]
Reaction SMILES (left to right): [1*][C@@H](O)[C@H](CO[C@@H]1O[C@H](CO)[C@@H](O[C@@H]2O[C@H](CO)[C@H](O[C@H]3O[C@H](CO)[C@H](O)[C@H](O[C@@H]4O[C@H](CO)[C@H](O)[C@H](O[C@@H]5O[C@H](CO)[C@H](O)[C@H](O[C@]6(C(=O)[O-])C[C@H](O)[C@@H](NC(C)=O)[C@]([H])([C@H](O)[C@H](O)CO)O6)[C@H]5O)[C@H]4NC(C)=O)[C@H]3O)[C@H](O)[C@H]2O)[C@H](O)[C@H]1O)NC([2*])=O.[H][C@@]1([C@H](O)[C@H](O)CO)O[C@](OP(=O)([O-])OC[C@H]2O[C@@H](N3C=CC(N)=NC3=O)[C@H](O)[C@@H]2O)(C(=O)[O-])C[C@H](O)[C@H]1NC(C)=O>>[1*]C(=O)N[C@@H](CO[C@@H]1O[C@H](CO)[C@@H](O[C@@H]2O[C@H](CO)[C@H](O[C@H]3O[C@H](CO)[C@H](O)[C@H](O[C@@H]4O[C@H](CO[C@]5(C(=O)[O-])C[C@H](O)[C@@H](NC(C)=O)[C@]([H])([C@H](O)[C@H](O)CO)O5)[C@H](O)[C@H](O[C@@H]5O[C@H](CO)[C@H](O)[C@H](O[C@]6(C(=O)[O-])C[C@H](O)[C@@H](NC(C)=O)[C@]([H])([C@H](O)[C@H](O)CO)O6)[C@H]5O)[C@H]4NC(C)=O)[C@H]3O)[C@H](O)[C@H]2O)[C@H](O)[C@H]1O)[C@@H]([2*])O.NC1=NC(=O)N([C@@H]2O[C@H](COP(=O)([O-])[O-])[C@@H](O)[C@H]2O)C=C1.[H+]
Status: approved, chemically balanced.
Gene Ontology function: GO:0047290 alpha-N-acetylneuraminyl-2,3-beta-galactosyl-1,3-N-acetyl-galactosaminide 6-alpha-sialyltransferase activity
Specific form of: an alpha-Neu5Ac-(2->3)-beta-D-Gal-(1->3)-D-GlcNAc derivative + CMP-N-acetyl-beta-neuraminate = an alpha-Neu5Ac-(2->3)-beta-D-Gal-(1->3)-[alpha-Neu5Ac-(2->6)]-D-GlcNAc derivative + CMP + H(+) (RHEA:53896)
General form of 1 reaction(s):
- a globoside MSGG (d18:1(4E)) + CMP-N-acetyl-beta-neuraminate = a globoside DSGG (d18:1(4E)) + CMP + H(+) (RHEA:77679)

Enzymes curated in Swiss-Prot (6 proteins, 4 organisms):
- Homo sapiens (Human): ST6GALNAC3, Alpha-N-acetylgalactosaminide alpha-2,6-sialyltransferase 3 (Q8NDV1; physiological direction left-to-right; experimental; PMID:17123352); ST6GALNAC6, Alpha-N-acetylgalactosaminide alpha-2,6-sialyltransferase 6 (Q969X2; physiological direction left-to-right; experimental; PMID:17123352)
- Bos taurus (Bovine): ST6GALNAC6, Alpha-N-acetylgalactosaminide alpha-2,6-sialyltransferase 6 (Q08E15; physiological direction left-to-right; by similarity)
- Mus musculus (Mouse): St6galnac6, Alpha-N-acetylgalactosaminide alpha-2,6-sialyltransferase 6 (Q9JM95; physiological direction left-to-right; by similarity); St6galnac3, Alpha-N-acetylgalactosaminide alpha-2,6-sialyltransferase 3 (Q9WUV2; physiological direction left-to-right; by similarity)
- Rattus norvegicus (Rat): St6galnac3, Alpha-N-acetylgalactosaminide alpha-2,6-sialyltransferase 3 (Q64686; physiological direction left-to-right; by similarity)

Literature: PMID:17123352
